cobaltous chloride (part 4 of 6)
Homo sapiens, Comparative Toxicogenomics Database, MeSH C018021

- N-(2-cyclohexyloxy-4-nitrophenyl)methanesulfonamide inhibits the reaction [cobaltous chloride results in increased secretion of IL1B protein] (PMID 21779360)
- pyrrolidine dithiocarbamic acid inhibits the reaction [cobaltous chloride results in increased secretion of IL1B protein] (PMID 21779360)
- sodium bisulfide inhibits the reaction [cobaltous chloride results in increased secretion of IL1B protein] (PMID 21779360)
- [cobaltous chloride co-treated with Ionomycin co-treated with Tetradecanoylphorbol Acetate] results in decreased expression of IL2 mRNA (PMID 29594315)
- 2-(2-amino-3-methoxyphenyl)-4H-1-benzopyran-4-one inhibits the reaction [cobaltous chloride results in increased secretion of IL6 protein] (PMID 19101624)
- Acetylcysteine inhibits the reaction [cobaltous chloride results in increased secretion of IL6 protein] (PMID 21533553, 21779360)
- N-(2-cyclohexyloxy-4-nitrophenyl)methanesulfonamide inhibits the reaction [cobaltous chloride results in increased secretion of IL6 protein] (PMID 21779360)
- [N-(2-cyclohexyloxy-4-nitrophenyl)methanesulfonamide results in decreased activity of PTGS2 protein] inhibits the reaction [cobaltous chloride results in increased secretion of IL6 protein] (PMID 21533553)
- pyrazolanthrone inhibits the reaction [cobaltous chloride results in increased secretion of IL6 protein] (PMID 19101624)
- pyrrolidine dithiocarbamic acid inhibits the reaction [cobaltous chloride results in increased secretion of IL6 protein] (PMID 21779360)
- RELA protein promotes the reaction [cobaltous chloride results in increased secretion of IL6 protein] (PMID 21533553)
- SB 203580 inhibits the reaction [cobaltous chloride results in increased secretion of IL6 protein] (PMID 19101624)
- sodium bisulfide inhibits the reaction [cobaltous chloride results in increased secretion of IL6 protein] (PMID 21779360)
- [cadmium sulfate co-treated with cobaltous chloride co-treated with lead chloride] results in increased expression of INSIG1 mRNA (PMID 18654764)
- zinc chloride inhibits the reaction [cobaltous chloride results in increased expression of INSIG2 mRNA] (PMID 22202117)
- [cadmium sulfate co-treated with cobaltous chloride co-treated with lead chloride] results in increased expression of KCNS3 mRNA (PMID 18654764)
- zinc chloride inhibits the reaction [cobaltous chloride results in increased expression of KDM3A mRNA] (PMID 22202117)
- [cobaltous chloride results in decreased abundance of Oxygen] promotes the reaction [SUMO1 protein binds to KDM4A protein] (PMID 38727079)
- [cobaltous chloride results in decreased abundance of Oxygen] which results in increased expression of KDM4A protein (PMID 38727079)
- KDM4A protein affects the reaction [[cobaltous chloride results in decreased abundance of Oxygen] which results in increased expression of SLC7A11 mRNA] (PMID 38727079)
- KDM4A protein affects the reaction [[cobaltous chloride results in decreased abundance of Oxygen] which results in increased expression of SLC7A11 protein] (PMID 38727079)
- zinc chloride inhibits the reaction [cobaltous chloride results in increased expression of KDM4B mRNA] (PMID 22202117)
- KEAP1 protein affects the susceptibility to cobaltous chloride (PMID 29966676)
- KEAP1 protein inhibits the reaction [cobaltous chloride results in increased expression of NQO1 mRNA] (PMID 29966676)
- [cadmium sulfate co-treated with cobaltous chloride co-treated with lead chloride] results in increased expression of KLHL24 mRNA (PMID 18654764)
- [cadmium sulfate co-treated with cobaltous chloride co-treated with lead chloride] results in increased expression of KLHL7 mRNA (PMID 18654764)
- [cadmium sulfate co-treated with cobaltous chloride co-treated with lead chloride] results in decreased expression of LAMP3 mRNA (PMID 18654764)
- zinc chloride inhibits the reaction [cobaltous chloride results in increased expression of LIMCH1 mRNA] (PMID 22202117)
- [Emodin co-treated with cobaltous chloride] results in increased expression of LRP1 protein (PMID 23212659)
- [Chromium Alloys co-treated with cobaltous chloride] results in increased expression of LTA mRNA (PMID 25281833)
- cobaltous chloride results in increased activity of [TLR4 protein binds to LY96 protein] (PMID 25803856)
- zinc chloride inhibits the reaction [cobaltous chloride results in increased expression of MAFF mRNA] (PMID 22202117)
- [cadmium sulfate co-treated with cobaltous chloride co-treated with lead chloride] results in increased expression of MALAT1 mRNA (PMID 18654764)
- [2-(2-amino-3-methoxyphenyl)-4H-1-benzopyran-4-one results in decreased activity of MAP2K1 protein] inhibits the reaction [cobaltous chloride results in increased activity of [MAPK1 protein co-treated with MAPK3 protein]] (PMID 14536030)
- [2-(2-amino-3-methoxyphenyl)-4H-1-benzopyran-4-one results in decreased activity of MAP2K1 protein] which results in decreased susceptibility to cobaltous chloride (PMID 14536030)
- cobaltous chloride results in increased activity of [MAPK1 protein co-treated with MAPK3 protein] (PMID 14536030)
- U 0126 inhibits the reaction [cobaltous chloride results in increased phosphorylation of MAPK1 protein] (PMID 20452389)
- [pralsetinib co-treated with cobaltous chloride] results in decreased phosphorylation of MAPK3 protein (PMID 37301138)
- U 0126 inhibits the reaction [cobaltous chloride results in increased phosphorylation of MAPK3 protein] (PMID 20452389)
- Acetylcysteine inhibits the reaction [cobaltous chloride results in increased phosphorylation of MAPK8 protein] (PMID 24386346)
- ginsenoside Rg1 inhibits the reaction [cobaltous chloride results in increased phosphorylation of MAPK8 protein] (PMID 24386346)
- Acetylcysteine inhibits the reaction [cobaltous chloride results in increased phosphorylation of MAPK9 protein] (PMID 24386346)
- ginsenoside Rg1 inhibits the reaction [cobaltous chloride results in increased phosphorylation of MAPK9 protein] (PMID 24386346)
- cobaltous chloride results in decreased expression of and results in increased degradation of MCL1 protein (PMID 25125499)
- lysophosphatidylethanolamine analog inhibits the reaction [cobaltous chloride results in decreased expression of and results in increased degradation of MCL1 protein] (PMID 25125499)
- [cobaltous chloride co-treated with Glucose] results in increased expression of MKI67 mRNA (PMID 25192544)
- [cobaltous chloride co-treated with Glucose] results in increased expression of MKI67 protein (PMID 25192544)
- scutellarin inhibits the reaction [[cobaltous chloride co-treated with Glucose] results in increased expression of MKI67 mRNA] (PMID 25192544)
- scutellarin inhibits the reaction [[cobaltous chloride co-treated with Glucose] results in increased expression of MKI67 protein] (PMID 25192544)
- cobaltous chloride results in decreased activity of [MTOR protein binds to RAPTOR protein] (PMID 24386346)
- Flavanones inhibits the reaction [cobaltous chloride results in increased phosphorylation of MTOR protein] (PMID 25446852)
- ginsenoside Rg1 inhibits the reaction [cobaltous chloride results in decreased activity of [MTOR protein binds to RAPTOR protein]] (PMID 24386346)
- Benzo(a)pyrene inhibits the reaction [cobaltous chloride affects the localization of NCOA2 protein] (PMID 26350169)
- cobaltous chloride results in increased expression of and affects the localization of NDRG1 protein (PMID 24066183)
- zinc chloride inhibits the reaction [cobaltous chloride results in increased expression of NDRG1 mRNA] (PMID 22202117)
- Acetylcysteine inhibits the reaction [cobaltous chloride results in increased expression of NFE2L2 protein] (PMID 29966676)
- cobaltous chloride results in increased expression of and affects the localization of NFE2L2 protein (PMID 29966676)
- NFE2L2 protein affects the susceptibility to cobaltous chloride (PMID 29966676)
- NFE2L2 protein promotes the reaction [cobaltous chloride results in increased expression of NQO1 mRNA] (PMID 29966676)
- zinc chloride inhibits the reaction [cobaltous chloride results in decreased expression of NIP7 mRNA] (PMID 22202117)
- cobaltous chloride inhibits the reaction [Chromium Alloys results in decreased expression of NOS2 mRNA] (PMID 25281833)
- Folic Acid inhibits the reaction [cobaltous chloride affects the phosphorylation of NOS3 protein] (PMID 28624453)
- NOS3 promoter modified form results in increased susceptibility to cobaltous chloride (PMID 24681424)
- cobaltous chloride results in decreased expression of and affects the localization of NPHS1 protein (PMID 26105276)
- cobaltous chloride inhibits the reaction [Benzo(a)pyrene results in increased expression of NQO1 mRNA] (PMID 14645679)
- zinc chloride inhibits the reaction [cobaltous chloride results in increased expression of P4HA1 mRNA] (PMID 22202117)
- zinc chloride inhibits the reaction [cobaltous chloride results in increased expression of P4HA2 mRNA] (PMID 22202117)
- Acetylcysteine inhibits the reaction [cobaltous chloride promotes the reaction [nickel chloride results in increased cleavage of PARP1 protein]] (PMID 22172632)
- Acetylcysteine inhibits the reaction [cobaltous chloride results in increased cleavage of PARP1 protein] (PMID 22172632)
- Acetylcysteine inhibits the reaction [nickel chloride promotes the reaction [cobaltous chloride results in increased cleavage of PARP1 protein]] (PMID 22172632)
- [cabozantinib co-treated with cobaltous chloride] results in decreased cleavage of PARP1 protein (PMID 37301138)
- [Chromium Alloys co-treated with cobaltous chloride] results in increased cleavage of PARP1 protein (PMID 25281833)
- cobaltous chloride inhibits the reaction [Doxorubicin promotes the reaction [[PARP1 protein binds to TNFRSF10B promoter] which results in increased expression of TNFRSF10B mRNA]] (PMID 19714248)
- cobaltous chloride inhibits the reaction [Doxorubicin results in increased cleavage of PARP1 protein] (PMID 19714248)
- cobaltous chloride promotes the reaction [nickel chloride results in increased cleavage of PARP1 protein] (PMID 22172632)
- lysophosphatidylethanolamine analog inhibits the reaction [cobaltous chloride results in increased activity of PARP1 protein] (PMID 25125499)
- nickel chloride promotes the reaction [cobaltous chloride results in increased cleavage of PARP1 protein] (PMID 22172632)
- [pralsetinib co-treated with cobaltous chloride] results in increased cleavage of PARP1 protein (PMID 37301138)
- zinc chloride inhibits the reaction [cobaltous chloride inhibits the reaction [Doxorubicin results in increased cleavage of PARP1 protein]] (PMID 19714248)
- [cobaltous chloride co-treated with Glucose] results in increased expression of PCNA mRNA (PMID 25192544)
- [cobaltous chloride co-treated with Glucose] results in increased expression of PCNA protein (PMID 25192544)
- scutellarin inhibits the reaction [[cobaltous chloride co-treated with Glucose] results in increased expression of PCNA mRNA] (PMID 25192544)
- scutellarin inhibits the reaction [[cobaltous chloride co-treated with Glucose] results in increased expression of PCNA protein] (PMID 25192544)
- [cadmium sulfate co-treated with cobaltous chloride co-treated with lead chloride] results in increased expression of PDE7A mRNA (PMID 18654764)
- zinc chloride inhibits the reaction [cobaltous chloride results in increased expression of PDK1 mRNA] (PMID 22202117)
- zinc chloride inhibits the reaction [cobaltous chloride results in increased expression of PFKFB3 mRNA] (PMID 22202117)
- [cobaltous chloride results in decreased abundance of Iron] which results in increased expression of PFKFB4 mRNA (PMID 16025159)
- zinc chloride inhibits the reaction [cobaltous chloride results in increased expression of PFKFB4 mRNA] (PMID 22202117)
- cobaltous chloride promotes the reaction [Oxygen deficiency results in increased expression of PGK1 mRNA] (PMID 23958427)
- tetraethylenepentamine inhibits the reaction [cobaltous chloride results in increased expression of PGK1 mRNA] (PMID 25100165)
- zinc chloride inhibits the reaction [cobaltous chloride results in increased expression of PGK1 mRNA] (PMID 22202117)
- zinc chloride inhibits the reaction [cobaltous chloride results in increased expression of PGM1 mRNA] (PMID 22202117)
- cobaltous chloride promotes the reaction [Estradiol results in increased expression of PGR mRNA] (PMID 12746304)
- cobaltous chloride promotes the reaction [Estradiol results in increased expression of PGR protein] (PMID 12746304)
- Estradiol promotes the reaction [cobaltous chloride results in increased expression of PGR mRNA] (PMID 12746304)
- Estradiol promotes the reaction [cobaltous chloride results in increased expression of PGR protein] (PMID 12746304)
- Fulvestrant inhibits the reaction [cobaltous chloride results in increased expression of PGR mRNA] (PMID 12746304)
- Fulvestrant inhibits the reaction [cobaltous chloride results in increased expression of PGR protein] (PMID 12746304)
- [cadmium sulfate co-treated with cobaltous chloride co-treated with lead chloride] results in increased expression of PLA2G4A mRNA (PMID 18654764)
- 2-(4-nitrophenyl)-4-(4-fluorophenyl)-5-(4-pyridinyl)-1H-imidazole inhibits the reaction [PLD1 protein promotes the reaction [cobaltous chloride results in increased expression of PTGS2 protein]] (PMID 17640750)
- Acetylcysteine inhibits the reaction [PLD1 protein promotes the reaction [cobaltous chloride results in increased expression of PTGS2 protein]] (PMID 17640750)
- N-(2-(4-bromocinnamylamino)ethyl)-5-isoquinolinesulfonamide inhibits the reaction [PLD1 protein promotes the reaction [cobaltous chloride results in increased expression of PTGS2 protein]] (PMID 17640750)
- PLD1 protein promotes the reaction [cobaltous chloride results in increased abundance of Dinoprostone] (PMID 17640750)
- PLD1 protein promotes the reaction [cobaltous chloride results in increased expression of PTGS2 protein] (PMID 17640750)
- Reactive Oxygen Species affects the reaction [PLD1 protein promotes the reaction [cobaltous chloride results in increased expression of PTGS2 protein]] (PMID 17640750)
- rottlerin inhibits the reaction [PLD1 protein promotes the reaction [cobaltous chloride results in increased expression of PTGS2 protein]] (PMID 17640750)
- 2-(4-nitrophenyl)-4-(4-fluorophenyl)-5-(4-pyridinyl)-1H-imidazole inhibits the reaction [PLD2 protein promotes the reaction [cobaltous chloride results in increased expression of PTGS2 protein]] (PMID 17640750)
- Acetylcysteine inhibits the reaction [PLD2 protein promotes the reaction [cobaltous chloride results in increased expression of PTGS2 protein]] (PMID 17640750)
- PLD2 protein promotes the reaction [cobaltous chloride results in increased abundance of Dinoprostone] (PMID 17640750)
- PLD2 protein promotes the reaction [cobaltous chloride results in increased expression of PTGS2 protein] (PMID 17640750)
- cobaltous chloride promotes the reaction [Arsenic Trioxide results in increased degradation of PML protein mutant form] (PMID 16330433)
- [cadmium sulfate co-treated with cobaltous chloride co-treated with lead chloride] affects the expression of POU2F1 mRNA (PMID 18654764)
- Acetylcysteine inhibits the reaction [cobaltous chloride results in increased phosphorylation of PRKAA1 protein] (PMID 24386346)
- cobaltous chloride results in increased phosphorylation of and results in increased activity of PRKAA1 protein (PMID 16678800)
- ginsenoside Rg1 inhibits the reaction [cobaltous chloride results in increased phosphorylation of PRKAA1 protein] (PMID 24386346)
- PRKAA1 protein affects the reaction [cobaltous chloride results in increased expression of VEGFA mRNA] (PMID 16678800)
- PRKAA1 protein affects the reaction [cobaltous chloride results in increased secretion of VEGFA protein] (PMID 16678800)
- triptolide inhibits the reaction [cobaltous chloride results in increased expression of PROM1 protein] (PMID 24842335)
- PTEN protein promotes the reaction [2-(2-amino-3-methoxyphenyl)-4H-1-benzopyran-4-one inhibits the reaction [cobaltous chloride results in increased expression of SLC2A1 protein]] (PMID 19808899)
- PTEN protein promotes the reaction [2-(4-morpholinyl)-8-phenyl-4H-1-benzopyran-4-one inhibits the reaction [cobaltous chloride results in increased expression of SLC2A1 protein]] (PMID 19808899)
- [cadmium sulfate co-treated with cobaltous chloride co-treated with lead chloride] results in increased expression of PTGR1 mRNA (PMID 18654764)
- 1-Butanol inhibits the reaction [cobaltous chloride results in increased expression of PTGS2 protein] (PMID 17640750)
- 2-Methoxyestradiol inhibits the reaction [cobaltous chloride results in increased expression of PTGS2 mRNA] (PMID 28624453)
- 2-Methoxyestradiol inhibits the reaction [cobaltous chloride results in increased expression of PTGS2 protein] (PMID 28624453)
- Acetylcysteine inhibits the reaction [cobaltous chloride affects the localization of PTGS2 protein] (PMID 21779360)
- Acetylcysteine inhibits the reaction [cobaltous chloride results in increased expression of PTGS2 protein] (PMID 21533553, 21779360)
- Celecoxib inhibits the reaction [cobaltous chloride results in increased expression of PTGS2 mRNA] (PMID 28624453)
- Celecoxib inhibits the reaction [cobaltous chloride results in increased expression of PTGS2 protein] (PMID 28624453)
- cobaltous chloride results in increased expression of and affects the localization of PTGS2 protein (PMID 21779360)
- Folic Acid inhibits the reaction [cobaltous chloride results in increased expression of PTGS2 mRNA] (PMID 28624453)
- Folic Acid inhibits the reaction [cobaltous chloride results in increased expression of PTGS2 protein] (PMID 28624453)
- Hydrogen Sulfide inhibits the reaction [cobaltous chloride results in decreased expression of PTGS2] (PMID 24337227)
- Indomethacin promotes the reaction [cobaltous chloride results in increased expression of PTGS2 protein] (PMID 21882223)
- NG-Nitroarginine Methyl Ester inhibits the reaction [Folic Acid inhibits the reaction [cobaltous chloride results in increased expression of PTGS2 mRNA]] (PMID 28624453)
- NG-Nitroarginine Methyl Ester inhibits the reaction [Folic Acid inhibits the reaction [cobaltous chloride results in increased expression of PTGS2 protein]] (PMID 28624453)
- Nitroprusside inhibits the reaction [cobaltous chloride results in increased expression of PTGS2 mRNA] (PMID 28624453)
- Nitroprusside inhibits the reaction [cobaltous chloride results in increased expression of PTGS2 protein] (PMID 28624453)
- pyrrolidine dithiocarbamic acid inhibits the reaction [cobaltous chloride results in increased expression of PTGS2 protein] (PMID 21779360)
- RELA protein promotes the reaction [cobaltous chloride results in increased expression of PTGS2 protein] (PMID 21533553)
- sodium bisulfide inhibits the reaction [cobaltous chloride affects the localization of PTGS2 protein] (PMID 21779360)
- sodium bisulfide inhibits the reaction [cobaltous chloride results in increased expression of PTGS2 protein] (PMID 21779360)
- Sulindac promotes the reaction [cobaltous chloride results in increased expression of PTGS2 protein] (PMID 21882223)
- zinc chloride inhibits the reaction [cobaltous chloride results in increased expression of RAB20 mRNA] (PMID 22202117)
- zinc chloride inhibits the reaction [cobaltous chloride results in decreased expression of RANGAP1 mRNA] (PMID 22202117)
- cobaltous chloride promotes the reaction [Arsenic Trioxide results in increased degradation of RARA protein mutant form] (PMID 16330433)
- zinc chloride inhibits the reaction [cobaltous chloride results in increased expression of RBPJ mRNA] (PMID 22202117)
- Acetylcysteine inhibits the reaction [cobaltous chloride results in increased phosphorylation of RELA protein] (PMID 21533553)
- cobaltous chloride inhibits the reaction [Cyclosporine results in increased phosphorylation of RELA protein] (PMID 22343435)
- cobaltous chloride promotes the reaction [rhein affects the localization of RELA protein] (PMID 21457705)
- Resveratrol inhibits the reaction [cobaltous chloride results in increased phosphorylation of RELA protein] (PMID 25815440)
- [cadmium sulfate co-treated with cobaltous chloride co-treated with lead chloride] results in increased expression of RGCC mRNA (PMID 18654764)
- zinc chloride inhibits the reaction [cobaltous chloride results in increased expression of RIOK3 mRNA] (PMID 22202117)
- [cadmium sulfate co-treated with cobaltous chloride co-treated with lead chloride] results in increased expression of RNASE4 mRNA (PMID 18654764)
- zinc chloride inhibits the reaction [cobaltous chloride results in increased expression of RORA mRNA] (PMID 22202117)
- Flavanones inhibits the reaction [cobaltous chloride results in increased phosphorylation of RPS6KB1 protein] (PMID 25446852)
- zinc chloride inhibits the reaction [cobaltous chloride results in decreased expression of RRP15 mRNA] (PMID 22202117)
- zinc chloride inhibits the reaction [cobaltous chloride results in decreased expression of RRS1 mRNA] (PMID 22202117)
- [cadmium sulfate co-treated with cobaltous chloride co-treated with lead chloride] results in increased expression of RUSC1-AS1 mRNA (PMID 18654764)
- zinc chloride inhibits the reaction [cobaltous chloride results in decreased expression of RUVBL1 mRNA] (PMID 22202117)
- zinc chloride inhibits the reaction [cobaltous chloride results in increased expression of SAP30 mRNA] (PMID 22202117)
- [cadmium sulfate co-treated with cobaltous chloride co-treated with lead chloride] results in increased expression of SCAMP1 mRNA (PMID 18654764)
- zinc chloride inhibits the reaction [cobaltous chloride results in increased expression of SCD mRNA] (PMID 22202117)
- [cobaltous chloride results in decreased abundance of Oxygen] which results in decreased expression of SENP1 protein (PMID 38727079)
- sauchinone inhibits the reaction [cobaltous chloride results in increased expression of SERPINE1 mRNA] (PMID 27871897)
- Acetylcysteine inhibits the reaction [cobaltous chloride results in decreased expression of SERPINH1 mRNA] (PMID 13679210)
- Acetylcysteine inhibits the reaction [cobaltous chloride results in decreased expression of SERPINH1 protein] (PMID 13679210)
- [cobaltous chloride results in increased chemical synthesis of Reactive Oxygen Species] which results in decreased expression of SERPINH1 mRNA (PMID 13679210)
- Wortmannin inhibits the reaction [cobaltous chloride results in decreased expression of SERPINH1 mRNA] (PMID 13679210)
- Wortmannin inhibits the reaction [cobaltous chloride results in decreased expression of SERPINH1 protein] (PMID 13679210)
- zinc chloride inhibits the reaction [cobaltous chloride results in increased expression of SERTAD2 mRNA] (PMID 22202117)
- SIRT1 protein promotes the reaction [Resveratrol inhibits the reaction [cobaltous chloride results in increased secretion of VEGFA protein]] (PMID 26174951)
- zinc chloride inhibits the reaction [cobaltous chloride results in increased expression of SLC16A3 mRNA] (PMID 22202117)
- zinc chloride inhibits the reaction [cobaltous chloride results in decreased expression of SLC25A15 mRNA] (PMID 22202117)
- 2-(2-amino-3-methoxyphenyl)-4H-1-benzopyran-4-one inhibits the reaction [cobaltous chloride results in increased expression of SLC2A1 protein] (PMID 19808899)
- 2-(4-morpholinyl)-8-phenyl-4H-1-benzopyran-4-one inhibits the reaction [cobaltous chloride results in increased expression of SLC2A1 protein] (PMID 19808899)
- cobaltous chloride inhibits the reaction [Valproic Acid inhibits the reaction [Colforsin results in increased expression of SLC2A1 protein]] (PMID 38296531)
- [cobaltous chloride results in decreased abundance of Oxygen] which results in increased expression of SLC2A1 protein (PMID 17442736)
- L-4F peptide inhibits the reaction [cobaltous chloride results in increased expression of SLC2A1 mRNA] (PMID 22537771)
- tetraethylenepentamine inhibits the reaction [cobaltous chloride results in increased expression of SLC2A1 mRNA] (PMID 25100165)
- zinc chloride inhibits the reaction [cobaltous chloride results in increased expression of SLC2A1 mRNA] (PMID 22202117)
- SLC31A1 mutant form inhibits the reaction [cobaltous chloride results in increased expression of VIM mRNA] (PMID 26174737)
- [cadmium sulfate co-treated with cobaltous chloride co-treated with lead chloride] results in increased expression of SLC6A6 mRNA (PMID 18654764)
- [cobaltous chloride results in decreased abundance of Oxygen] which results in increased expression of SLC7A11 mRNA (PMID 38727079)
- [cobaltous chloride results in decreased abundance of Oxygen] which results in increased expression of SLC7A11 protein (PMID 38727079)
- cobaltous chloride promotes the reaction [TP53 protein mutant form binds to SMARCA4 protein] (PMID 30381462)
- cobaltous chloride promotes the reaction [TP53 protein mutant form binds to SMARCC1 protein] (PMID 30381462)
- cobaltous chloride results in increased expression of and affects the localization of SNAI1 protein (PMID 26174737)
- tetraethylenepentamine inhibits the reaction [cobaltous chloride results in increased expression of and affects the localization of SNAI1 protein] (PMID 26174737)
- [cadmium sulfate co-treated with cobaltous chloride co-treated with lead chloride] results in decreased expression of SNHG12 mRNA (PMID 18654764)
- cobaltous chloride results in decreased expression of and affects the localization of SOD1 protein (PMID 26105276)
- cobaltous chloride results in increased expression of and results in increased secretion of SORL1 protein (PMID 23486467)
- triptolide inhibits the reaction [cobaltous chloride results in increased expression of SOX2 protein] (PMID 24842335)
- 2-(4-morpholinyl)-8-phenyl-4H-1-benzopyran-4-one inhibits the reaction [cobaltous chloride results in increased expression of SP1 protein] (PMID 17307335)
- zinc chloride inhibits the reaction [cobaltous chloride results in increased expression of SPAG4 mRNA] (PMID 22202117)
- zinc chloride inhibits the reaction [cobaltous chloride results in increased expression of SPOCK1 mRNA] (PMID 22202117)
- [cadmium sulfate co-treated with cobaltous chloride co-treated with lead chloride] results in increased expression of SQLE mRNA (PMID 18654764)
- AG 1879 inhibits the reaction [[cobaltous chloride results in increased activity of SRC protein] which results in increased phosphorylation of STAT3 protein] (PMID 15735682)
- AG 1879 inhibits the reaction [cobaltous chloride results in increased phosphorylation of and results in increased activity of SRC protein] (PMID 15735682)
- [cobaltous chloride results in increased activity of SRC protein] which results in increased phosphorylation of STAT3 protein (PMID 15735682)
- cobaltous chloride results in increased phosphorylation of and results in increased activity of SRC protein (PMID 15735682)
- [cadmium sulfate co-treated with cobaltous chloride co-treated with lead chloride] affects the expression of SRF mRNA (PMID 18654764)
- zinc chloride inhibits the reaction [cobaltous chloride results in decreased expression of SRM mRNA] (PMID 22202117)
- [cadmium sulfate co-treated with cobaltous chloride co-treated with lead chloride] affects the expression of SRY mRNA (PMID 18654764)
- zinc chloride inhibits the reaction [cobaltous chloride results in increased expression of STBD1 mRNA] (PMID 22202117)
- [cadmium sulfate co-treated with cobaltous chloride co-treated with lead chloride] results in increased expression of STK26 mRNA (PMID 18654764)
- [cobaltous chloride results in decreased abundance of Oxygen] which results in increased expression of SUMO1 protein (PMID 38727079)
- cobaltous chloride inhibits the reaction [TF protein results in increased uptake of Iron] (PMID 11335103)
- [cobaltous chloride results in decreased abundance of Oxygen] which results in increased expression of TFRC protein (PMID 17442736)
- [cobaltous chloride co-treated with TGFB1 protein] results in increased secretion of VEGFA protein (PMID 10971326)
